TRIM47 Facilitates Osteosarcoma Progression via Destabilising FBP1 and Thus Activation of Wnt/B‐Catenin Pathway
TRIM47 Facilitates Osteosarcoma Progression via Destabilising FBP1 and Thus Activation of Wnt/β‐Catenin Pathway. Heng Wang, et al. J Cell Mol Med. 2025 Aug;29(15). PMC12344859, F8

A model of TRIM47 regulation of FBP1‐Wnt/β‐catenin pathway in osteosarcoma

Possible Homo sapiens genes, matched automatically to the figure's text: FBP1, TRIM47, TCF4, CCND1
